AT5G19420, regulator of chromosome condensation-like protein with FYVE zinc finger domain (Arabidopsis thaliana)

Lipid-related gene in the LIPID MAPS Proteome Database (LMP011243). Gene ID 832062. UniProt F4K149, F4K148.

Synonyms: F7K24.170; F7K24_170
GO function: metal ion binding (IEA); phospholipid binding (IEA)
GO process: cortical protein anchoring (IEA)
GO component: cell cortex (IEA)
Domains: Brevis radix (BRX) domain; FYVE zinc finger; PH_dom-Mcp5-type; Pleckstrin homology domain; Pleckstrin homology-like domain; Reg_chr_condens; Regulator of chromosome condensation 1/beta-lactamase-inhibitor protein II; Transcription factor BREVIS RADIX, N-terminal domain; Zinc finger, FYVE-related; Zinc finger, FYVE/PHD-type; Zinc finger, RING/FYVE/PHD-type